MNXR180724: acyl-CoA: diacylglycerol acyltransferase (16:0)

Reaction: hexadecanoyl-CoA (MNXM1106160) + 1,2-Diacyl-sn-glycerol (1-(9Z)-octadecenoyl,2-(11Z)-octadecenoyl, 18:1(9Z)/18:1(11Z)) (MNXM145573) = CoA (MNXM727276) + Triacylglycerol (18:1(9Z)/18:1(11Z)/16:0) (MNXM728649)
Not balanced or not checked.
Compounds:
- hexadecanoyl-CoA (MNXM1106160; chebi:57379), C37H62N7O17P3S, charge -4, SMILES CCCCCCCCCCCCCCCC(=O)SCCNC(=O)CCNC(=O)[C@H](O)C(C)(C)COP(=O)([O-])OP(=O)([O-])OC[C@H]1O[C@@H](N2C=NC3=C2N=CN=C3N)[C@H](O)[C@@H]1OP(=O)([O-])[O-]
- 1,2-Diacyl-sn-glycerol (1-(9Z)-octadecenoyl,2-(11Z)-octadecenoyl, 18:1(9Z)/18:1(11Z)) (MNXM145573; biggM:12dgr1819Z18111Z)
- CoA (MNXM727276; chebi:57287), C21H32N7O16P3S, charge -4, SMILES CC(C)(COP(=O)([O-])OP(=O)([O-])OC[C@H]1O[C@@H](N2C=NC3=C2N=CN=C3N)[C@H](O)[C@@H]1OP(=O)([O-])[O-])[C@@H](O)C(=O)NCCC(=O)NCCS
- Triacylglycerol (18:1(9Z)/18:1(11Z)/16:0) (MNXM728649; seedM:cpd30593)

The same reaction in each source database:
- ModelSEED rxn34829 (acyl-CoA: diacylglycerol acyltransferase (16:0); R_ACOADAGAT1819Z18111Z160): Palmitoyl-CoA + 1,2-Diacyl-sn-glycerol (1-(9Z)-octadecenoyl,2-(11Z)-octadecenoyl, 18:1(9Z)/18:1(11Z)) = CoA + Triacylglycerol (18:1(9Z)/18:1(11Z)/16:0)
